SEC61 (SGD:S000004370)
Organism: Saccharomyces cerevisiae S288C
Type: Gene Ontology causal activity model

Annotated activities:
- SEC61 acts in ERAD pathway [physical interaction: PMID 19696741]
- SEC61 acts in retrograde protein transport, ER to cytosol [mutant phenotype: PMID 9303298]
- SEC61 acts in post-translational protein targeting to membrane, translocation [direct assay: PMID 7758110]
- SEC61 acts in SRP-dependent cotranslational protein targeting to membrane, translocation [direct assay: PMID 11076036]
- SEC61 acts in misfolded protein transport [mutant phenotype: PMID 24314051]
- SEC61 has peptide transmembrane transporter activity [mutant phenotype: PMID 10758167]
- SEC61 has signal sequence receptor activity [direct assay: PMID 12134063]
- SEC61 has transmembrane protein transporter activity [direct assay, mutant phenotype: PMID 1550957, PMID 9252322]
Other statements:
- SEC61 (located in endoplasmic reticulum) [high throughput direct assay: PMID 26928762]
- SEC61 (part of Sec61 translocon complex) [direct assay: PMID 8612571]